mmu-miR-598-3p
Mus musculus, miRTarBase

Content: experimentally tested microRNA to target interactions; genes are those of the organism named

Weak evidence from HITS-CLIP, PMID 23142080 (1):
- Phox2b (paired-like homeobox 2b)
